Organism: Escherichia coli (strain K12 / DH10B)

Sub-pathway: L-seryl-tRNA(Sec) from L-serine and tRNA(Sec)
Step 1 of 1: Serine--tRNA ligase, gene serS (ECDH10B_0963), UniProt B1X833, EC 6.1.1.11
  tRNA(Ser) + L-serine + ATP = L-seryl-tRNA(Ser) + AMP + diphosphate + H(+) [RHEA:12292]
  tRNA(Sec) + L-serine + ATP = L-seryl-tRNA(Sec) + AMP + diphosphate + H(+) [RHEA:42580]
  Location: Cytoplasm
  Evidence for the pathway: by sequence model

Pathway: selenocysteinyl-tRNA(Sec) biosynthesis (aminoacyl-trna biosynthesis) in Escherichia coli (strain K12 / DH10B).
